free phenylpropanoid acid biosynthesis

Organism: Arabidopsis thaliana
Source: AraCyc 15.0

Identifier: PWY-2181
Pathway class: Cinnamate Biosynthesis
Linked pathways: sinapate -> sinapate ester biosynthesis; trans-cinnamate -> phenylpropanoid biosynthesis -> phenylpropanoid biosynthesis, initial reactions; 4-coumarate -> phenylpropanoid biosynthesis, initial reactions -> flavonoid biosynthesis
Evidence: experimental
References: PMID 15725058, 15472080, 14729911

Summary:
The pathway depicted here is believed of less significance in planta. The formation of hydroxycinnamic acids, at least ferulic acid and sinapic acid has been demonstrated not to occur via the free phenylpropanoid acids (this pathway) but via the metabolic sequence described in the ferulate amd sinapate biosynthesis (ferulate and sinapate biosynthesis). However, the existence of this pathway cannot entirely ruled out since mutants defective in the key enzyme presumably generating ferulic acid and sinapic acid [PMID 14729911] still possess small amounts of corresponding hydroxycinnamic acid esters. 

The free phenylpropanoid acid biosynthesis pathway generates simple hydroxycinnamic acids, containing the characteristic C6C3 phenylpropane skeleton, as found in cinnamic acids (cinnamic acid, caffeic acid, sinapic acid) and their descendants in the lignin biosynthetic route, coumaryl alcohol, coniferyl alcohol, and sinapyl alcohol. Moreover, the phenylpropanoid pathway is the origin of more complex secondary compounds such as flavonoids, isoflavonoids and stilbenes, formed by condensation with phenylpropanoids and malonyl coenzyme A.

More compound classes derived from phenylpropanoids include sinapate esters, condendsed tannins, anthocyanins, coumarins, and benzoic acids. Some phenylpropanoids such as lignins, hydroxycinnamic acids and flavonoids are ubiquitous distributed in higher plants whereas other classes, like the isoflavonoids and stilbenes have a more restricted distribution within the plant kingdom. 

The functions of phenylpropanoid vary as much as their structural composition. Phenylpropanoids serve as pigments, phytoalexins, phytoanticipins, UV protectants and signal molecules between plant and microbes, they can polymerize and fulfill functions of cell wall stability, provide structures for evapotranspiration (lignin) and protect plants against loss of water (cutin, suberin).

It has been argued for a long time that the enzymes of the phenylpropanoid pathway are organized in one or more enzyme complexes. Phenylpropanoid metabolism is largly unique to plants, and although quite complex one of the best-studied pathways in plants. There is now evidence for the coordinated expression of genes and enzymes, channeling intermediates into a controlled metabolic flux which triggers the subsequent pathways in a concerted manner [PMID 15725058].

Dixon's group [PMID 15472080] could demonstrate the existence of a multi-enzyme complex for the coordinated action of phenylalanine ammonia lyase (PAL) and cinnamte-4-hydroxylase (C4H) controlling the flux of intermediates in the phenylpropanoid biosynthesis.

Reaction steps:
1. H+ + 4-coumarate + NADPH + oxygen => trans-caffeate + H2O + NADP+ (EC 1.14.14.96; RXN-1103)
   enzyme: coumarate 3-hydroxylase, encoded by REF8 (AT2G40890.1); located in endoplasmic reticulum; evidence: experimental, PMID 11967091, 0011967091
2. S-adenosyl-L-methionine + trans-caffeate => H+ + ferulate + S-adenosyl-L-homocysteine (EC 2.1.1.68; RXN-1104)
   enzyme: trans-caffeate O-methyltransferase, encoded by AT4G26220.1; evidence: experimental, PMID 23416302
   enzyme: caffeate O-methyltransferase, encoded by OMT1 (AT5G54160.1); evidence: experimental, PMID 12777055
   enzyme: AT4G26220.1, encoded by AT4G26220.1; evidence: computational
   enzyme: caffeate O-methyltransferase, encoded by AT1G33030.1, AT1G51990.1; evidence: computational
   enzyme: AT5G54160.1, encoded by OMT1 (AT5G54160.1); evidence: computational
   enzyme: caffeate o-methyltransferase, encoded by OMT1 (AT5G54160.1); evidence: experimental, PMID 9349713, 10468559
3. H+ + ferulate + NADPH + oxygen => 5-hydroxyferulate + H2O + NADP+ (EC 1.14.14; RXN-1121)
   enzyme: ferulate 5-hydroxylase, encoded by FAH1 (AT4G36220.1); evidence: experimental, PMID 8692910
4. S-adenosyl-L-methionine + 5-hydroxyferulate => H+ + sinapate + S-adenosyl-L-homocysteine (EC 2.1.1.68; RXN-3422)
   no enzyme is linked to this step in the database

Genes (6): CYP98A3, AT4G26220, OMT1, AT1G33030, AT1G51990, FAH1
